[molybdopterin-synthase sulfur-carrier protein]-C-terminal Gly-Gly-AMP (cpd42251) in ModelSEED biochemistry

Formed in:
- ATP + H+ + [molybdopterin-synthase sulfur-carrier protein]-C-terminal Gly-Gly <=> PPi + [molybdopterin-synthase sulfur-carrier protein]-C-terminal Gly-Gly-AMP (rxn51760)
Consumed in:
- Donor-H2 + S-sulfanyl-L-cysteinyl-[cysteine desulfurase] + [molybdopterin-synthase sulfur-carrier protein]-C-terminal Gly-Gly-AMP <=> AMP + H+ + Sulfur-Acceptors + L-cysteinyl-[cysteine desulfurase] + [molybdopterin-synthase sulfur-carrier protein]-C-terminal Gly-NH-CH2-C(O)SH (rxn52658)